Organism: Cupriavidus necator (strain ATCC 17699 / DSM 428 / KCTC 22496 / NCIMB 10442 / H16 / Stanier 337) (Ralstonia eutropha)

Sub-pathway: CMP-3-deoxy-D-manno-octulosonate from 3-deoxy-D-manno-octulosonate and CTP
Step 1 of 1: 3-deoxy-manno-octulosonate cytidylyltransferase, gene kdsB (H16_A0604), UniProt Q0KE19, EC 2.7.7.38
  3-deoxy-alpha-D-manno-oct-2-ulosonate + CTP = CMP-3-deoxy-beta-D-manno-octulosonate + diphosphate [RHEA:23448]
  Location: Cytoplasm
  Evidence for the pathway: by sequence model

Pathway: CMP-3-deoxy-D-manno-octulosonate biosynthesis (nucleotide-sugar biosynthesis) in Cupriavidus necator (strain ATCC 17699 / DSM 428 / KCTC 22496 / NCIMB 10442 / H16 / Stanier 337) (Ralstonia eutropha).
